EC 3.5.4.6: AMP deaminase

Other names: 5-AMP deaminase; adenylate deaminase; adenylic acid deaminase; AMP aminase; AMP aminohydrolase; myoadenylate deaminase
Class: Hydrolases (EC 3.-.-.-) > Acting on carbon-nitrogen bonds, other than peptide bonds (EC 3.5.-.-) > In cyclic amidines (EC 3.5.4.-)
Reaction catalysed:
- AMP + H2O + H(+) = IMP + NH4(+)
Rhea reactions: AMP + H2O + H(+) = IMP + NH4(+) (RHEA:14777)
Comments:
- cf. EC 3.5.4.17.
Cofactors recorded on its proteins: Zn(2+) (15)
Pathways recorded on its proteins:
- Purine metabolism; IMP biosynthesis via salvage pathway; IMP from AMP (16)

Swiss-Prot proteins (16 in 10 organisms):
- Arabidopsis thaliana (Mouse-ear cress): AMPD (O80452)
- Dictyostelium discoideum (Social amoeba): amdA (Q54DD0)
- Gallus gallus (Chicken): AMPD1 (P81073)
- Homo sapiens (Human): AMPD1 (P23109), AMPD2 (Q01433), AMPD3 (Q01432)
- Mus musculus (Mouse): Ampd1 (Q3V1D3), Ampd2 (Q9DBT5), Ampd3 (O08739)
- Oryctolagus cuniculus (Rabbit): AMPD1 (P81072)
- Oryza sativa subsp. japonica (Rice): AMPD (Q84NP7)
- Rattus norvegicus (Rat): Ampd1 (P10759), Ampd2 (Q02356), Ampd3 (O09178)
- Saccharomyces cerevisiae (strain ATCC 204508 / S288c) (Baker's yeast): AMD1 (P15274)
- Schizosaccharomyces pombe (strain 972 / ATCC 24843) (Fission yeast): ada1 (P50998)
